EA ameliorates osteoclastogenesis by inhibiting NFKB
Adenosine A2A Receptor Mediates Inhibition of Synovitis and Osteoclastogenesis after Electroacupuncture in Rats with Collagen-Induced Arthritis. Zhong-heng Du, et al. Evid Based Complement Alternat Med. 2019;2019:4617464. PMC6431381, Figure 6

EA ameliorates osteoclastogenesis by inhibiting NF-κB. EA treatment stimulates adenosine release to the extracellular environment, resulting in activation of A2AR. Activated A2AR inhibits TNF-α resulting in decreased binding of RANKL to RANK and finally inhibits osteoclast formation by reducing NF-κB activation. Activated A2AR also affects both the PKA and ERK1/2 signaling pathway and thereby inhibits osteoclast formation by reducing expression of NF-κB.

Candidate Homo sapiens genes, from OCR of the figure and alias matching: PRKAR1A, PRKACA, NFKB1, PRKAR1B, PRKACB, MAPK1, PRKACG, TNFSF11, PRKAR2A, PRKAR2B, TNFRSF11A, TNF, MAPK3
